MNXR96916: Creatinine synthase

Reaction: creatinine + phosphate = N-phosphocreatine
Mass and charge balanced.
Compounds:
- creatinine (MNXM728946; chebi:16737), C4H7N3O, charge 0, SMILES CN1CC(=O)NC1=N
- phosphate (MNXM9; chebi:43474), HO4P, charge -2, SMILES [H]OP(=O)([O-])[O-]
- N-phosphocreatine (MNXM90130; chebi:58092), C4H8N3O5P, charge -2, SMILES CN(CC(=O)[O-])C(=[NH2+])NP(=O)([O-])[O-]

The same reaction in each source database:
- BiGG CRTNsyn (Creatinine synthase): H+ + Phosphate + Creatinine = Phosphocreatine
- BiGG CRTNsyn_cho (Creatinine synthase): Phosphate + Creatinine = Phosphocreatine
- KEGG R07420: Phosphocreatine <=> Creatinine + Orthophosphate
- MetaCyc RXN-22061: Nomega-phosphocreatine => creatinine + phosphate
- ModelSEED rxn05129 (R07420): Phosphocreatine = Phosphate + Creatinine
- VMH CRTNsyn: Phosphocreatine => hydrogenphosphate + creatinine
